Kinetic measurements of one enzymatic reaction
Arabidopsis thaliana: procollagen-proline dioxygenase (EC 1.14.11.2), P4H1 (Q9ZW86). Source: Cloning and characterization of a low molecular weight prolyl 4-hydroxylase from Arabidopsis thaliana. Effective hydroxylation of proline-rich, collagen-like, and hypoxia-inducible transcription factor alpha-like peptides (PMID 11976332).
  - forward direction; cofactor Fe2+, L-Ascorbate; recombinant; pH 7.8, 30 °C; concentration(Fe2+) 5e-05 M, Km(Asp-Leu-Asp-Leu-Glu-Met-Leu-Ala-Pro-Tyr-Ile-Pro-Met-Asp-Asp-Asp-Phe-Gln-Leu) 5e-05 M, concentration(2-Oxoglutarate) 0.0001 M, concentration(L-Ascorbate) 0.001 M

Reaction: O2 + 2-Oxoglutarate + Asp-Leu-Asp-Leu-Glu-Met-Leu-Ala-Pro-Tyr-Ile-Pro-Met-Asp-Asp-Asp-Phe-Gln-Leu <-> CO2 + Succinate + 4-Hydroxyprolyl-peptide (SABIO-RK)